# 3-hydroxybutyryl-CoA dehydrogenase
EC 1.1.1.157
Class: Oxidoreductases > Acting on the CH-OH group of donors > With NAD+ or NADP+ as acceptor
Systematic name: (S)-3-hydroxybutanoyl-CoA:NADP+ oxidoreductase
Also called: beta-hydroxybutyryl coenzyme A dehydrogenase; L(+)-3-hydroxybutyryl-CoA dehydrogenase; BHBD; dehydrogenase, L-3-hydroxybutyryl coenzyme A (nicotinamide adenine dinucleotide phosphate); L-(+)-3-hydroxybutyryl-CoA dehydrogenase; beta-hydroxybutyryl-CoA dehydrogenase

Reaction
  (S)-3-hydroxybutanoyl-CoA + NADP+ = 3-acetoacetyl-CoA + NADPH + H+

Reactions in KEGG
  3-Hydroxybutanoyl-CoA + NADP+ <=> Acetoacetyl-CoA + NADPH + H+ (R05576)
  (3S)-3-Hydroxyadipyl-CoA + NAD+ <=> 3-Oxoadipyl-CoA + NADH + H+ (R06941)
  (S)-3-Hydroxybutanoyl-CoA + NADP+ <=> Acetoacetyl-CoA + NADPH + H+ (R01976)

Substrates
  (S)-3-hydroxybutanoyl-CoA; NADP+

Products
  3-acetoacetyl-CoA; NADPH; H+

Pathways
  Phenylalanine metabolism (map00360)
  Benzoate degradation (map00362)
  Butanoate metabolism (map00650)
  Metabolic pathways (map01100)
  Microbial metabolism in diverse environments (map01120)

Orthologs
  3-hydroxybutyryl-CoA dehydrogenase (paaH, hbd, K00074): Arabidopsis AT3G15290; E. coli paaH

History
  EC 1.1.1.157 created 1976

References
  Madan VK et al. Purification and properties of NADP-dependent L(+)-3-hydroxybutyryl-CoA dehydrogenase from Clostridium kluyveri. Eur J Biochem 32:51-6 (1973) PMID:4405720
